o-antigen Salmonella typhimurium (cpd29717) in ModelSEED biochemistry

Formed in:
- 30 Undecaprenyl diphosphate galactose-rhamnose-mannose-abequose-acetyl [inside] <=> 29 H+ [inside] + 29 Bactoprenyl diphosphate [outside] + o-antigen Salmonella typhimurium [inside] (rxn30507)
Consumed in:
- lipopolysaccharide core in salmonella [inside] + o-antigen Salmonella typhimurium [inside] <=> H+ [inside] + Bactoprenyl diphosphate [outside] + Lipopolysaccharide-O5 (Salmonella) [inside] (rxn30491)